# NIPSNAP3A
Organism: Homo sapiens
Identifier: Q9UFN0
Protein name: Protein NipSnap homolog 3A

Regulation collected from pathway and interaction resources:
AR (Androgen receptor) regulates transcription of NIPSNAP3A [HTRIdb; PMID 20610535]
Binding partners, no direction known: ELP1 [HPRD, InnateDB, SPIKE; PMID 16169070]; EPHX2 [HPRD, SPIKE; PMID 16169070]; GOLM1 [HPRD, SPIKE; PMID 16169070]; HAP1 [HPRD, SPIKE; PMID 16169070, 16713569]; IMMT [HPRD, SPIKE; PMID 16169070, 16713569]; SETDB1 [HPRD, SPIKE; PMID 16169070]; TP63 [InnateDB, Lit-BM-17; PMID 21988832]

Intercellular roles and location: intracellular